Relations of Homo sapiens ARFGEF2 in Comparative Toxicogenomics Database, through Pathway Commons
This database curates links between chemicals and genes. Its gene-to-gene pairs are inferred by rule, often only because both genes are linked to the same chemical, so the cited papers may not show a direct effect.

ARFGEF2 has its state changed by AQP7 [PMID 11972053, 32406909]; AQP9 [PMID 11972053, 19341753, 32406909]; AS3MT [PMID 28537708, 32406909]; CTSL [PMID 23968587, 32406909]; GSTO1 [PMID 16930657, 32406909]; PNP [PMID 12928150, 19248796, 32406909]; SLCO1B1 [PMID 16479312, 32406909].
ARFGEF2 is affected by 2,4,6-tribromophenol [PMID 31675489]; 3,3',5,5'-tetrabromobisphenol A [PMID 31675489]; Bisphenol B [PMID 34186270]; FR900359 [PMID 37730182]; Lactic Acid [PMID 30851411]; Resveratrol [PMID 23557933]; Rosiglitazone [PMID 25596134]; Zinc deficiency [PMID 18593933]; aflatoxin B1 [PMID 19770486, 21641981]; arsenite(3-) [PMID 32406909]; benzo[a]pyrene diol epoxide I [PMID 19150397]; bisphenol A [PMID 30903817, 32981897, 33376534]; bisphenol F [PMID 34186270]; cadmium dichloride [PMID 25596134]; caffeine [PMID 35688186]; chloroacetaldehyde [PMID 25596134]; clodronic acid [PMID 25596134]; copper(II) sulfate [PMID 19549813]; coumarin [PMID 35688186]; coumestrol [PMID 19167446]; cyclosporin A [PMID 20106945, 25562108, 25596134]; decabromodiphenyl ether [PMID 31675489]; dioxygen [PMID 25596134]; fenofibrate [PMID 25596134]; ibuprofen [PMID 25596134].
ARFGEF2 is affected by ivermectin [PMID 32959892]; methyl methanesulfonate [PMID 23649840]; paracetamol [PMID 21420995]; quercetin [PMID 35688186]; sodium arsenite [PMID 30528433]; sunitinib [PMID 31533062].
ARFGEF2 is in a complex with G3BP1.